EC 3.1.1.13: sterol esterase (BRENDA) (part 1 of 10)
KEGG pathways: Retinol metabolism; Steroid biosynthesis
MetaCyc pathways: monoacylglycerol metabolism (yeast); sterol:steryl ester interconversion (yeast)
BRENDA pathways: lipid metabolism

Protein:
- Bos taurus, Homo sapiens, Rattus sp., Sus scrofa, Limtongozyma cylindracea, Mus musculus, Pseudomonas sp., Saccharomyces cerevisiae, Fusarium oxysporum, Ophiostoma piceae, Pseudomonas aeruginosa, Rattus norvegicus, Streptomyces sp., Streptomyces sp. X9, Streptomyces griseus, Streptomyces griseus IFO 13350, Oncorhynchus mykiss, Trichoderma sp., Trichoderma sp. AS59, Acinetobacter sp., Acinetobacter sp. CHE4-1 [Tanaka 1999, Feaster 1996, Natarajan 1996, Shand 1995, Shand 1993, Wee 1993, Tsujita 1993, Tanaka 1992, Ghosh 1991, Tomita 1996, Shand 1992, DiPersio 1992, Winkler 1992, Mori 1992, Harrison 1990, Negre 1987, Tuhackovaá 1980, Brown 1980, Slotte 1986, Sando 1985, Feaster 1997, Stout 1985, Labow 1983, Durham 1984, Cook 1983a]
- further papers [Thomas 1983, Cook 1983b, Rudd 1987, Leaver 1981, Cook 1981, Gallo 1981, Taketani 1981, Momsen 1977, Okawa 1977, Hyun 1972, Teale 1972, van Berkel 1980, Hui 1993, Pletnev 2003, Smith 2001, Stoddard Hatch 2002, Calero-Rueda 2002, Lin 2000, Sugihara 2002, Malik 2002, Fresnedo 2001, Pietsch 2002, Walters 2001, Milad-Kodsi 2005, Sbarra 2005]
- further papers [Chiou 2005, Aubert-Jousset 2004, Mullner 2005, Xiang 2006, Zhao 2005, Zschornig 2005, Pietsch 2005, Yan 2006, Zhao 2007a, Xiang 2007, Chiou 2006, Code 2007, Zhao 2007b, Qu 2009, Bogevik 2008, Heynekamp 2008, Okazaki 2008, Maeda 2008, Du 2008, Zhao 2008, Chiou 2008, Li 2010, Ohta 2011, Saito 2010, Morinaga 2011]
- further papers [Sekiya 2011, Du 2010, John 2011, Igarashi 2010b, Brown 2010, Lin 2011, Muscia 2014, Wei 2014, John 2014, Aggarwal 2016]
- Atlantic salmon; Salmo salar [Bogevik 2008]
- activity in male rats is higher than in female rats; Rattus norvegicus [Kraemer 2002]
- commercial product; Pseudomonas fluorescens [Singh 2006, Singh 2007]
- enzyme activity in commercial lipase preparation from Amano, comparison of different preparations; Diutina rugosa, Pseudomonas sp. [Kontkanen 2004]
- enzyme activity in commercial lipase preparation from Asahi, comparison of different preparations; Chromobacterium viscosum [Kontkanen 2004]
- enzyme forms CRL1 and CRL3; Limtongozyma cylindracea [Stoddard Hatch 2002]
- male; Mesocricetus auratus [Heidrich 2004]
- over-expression in mice; Rattus norvegicus [Langston 2005]
- rabbit; Oryctolagus cuniculus [Imanaka 1984, Jamry 1995, Hajjar 1983]
- CEL (P19835); Homo sapiens [Singh 2017, Dato 2018, Su 2016, Singh 2018]
- Cel (Q64285); Mus musculus [Dato 2018]
- che (Q2AAT6); Streptomyces sp., Streptomyces sp. X9 [Xiang 2007]
- cheS (Q75NT4); Burkholderia cepacia, Burkholderia cepacia ST-200 [Takeda 2006]
- NCEH1 (Q6PIU2); Homo sapiens [Igarashi 2010a]
- Nceh1 (Q8BLF1); Mus musculus [Okazaki 2008, Sakai 2014]
- Q2TFW1; Ophiostoma piceae [Calero-Rueda 2009]
- SAVERM_2829 (Q82JC7) (strain JCM5070); Streptomyces avermitilis, Streptomyces avermitilis JCM 5070 [Xiang 2007]
- TGL1 (P34163), YEH1 (Q07804), YEH2 (Q07950) (TGL1 (P34163): gene products of YLR020/YEH2; YEH1 (Q07804): gene products of YLL012/YEH1; YEH2 (Q07950): gene products of YLR020/YEH2); Saccharomyces cerevisiae [Koeffel 2005]

Reaction and mechanism:
- steryl ester + H2O = sterol + fatty acid (a group of enzymes of broad specificity, acting on esters of sterols and long-chain fatty acids, that may also bring about the esterification of sterols. Activated by bile salts); Mesocricetus auratus, Mus musculus, Homo sapiens, Rattus norvegicus, Bos taurus, Sus scrofa [Heidrich 2004, Fresnedo 2001, Pietsch 2002, Walters 2001]
- steryl ester + H2O = sterol + fatty acid (a group of enzymes of broad specificity, acting on esters of sterols and long-chain fatty acids, that may also bring about the esterification of sterols. Activated by bile salts, reaction mechanism, catalytic triad consists of Ser194, His435, and Asp320); Sus scrofa [Lin 2000]
- steryl ester + H2O = sterol + fatty acid (a group of enzymes of broad specificity, acting on esters of sterols and long-chain fatty acids, that may also bring about the esterification of sterols. Activated by bile salts, the catalytic tiad is formed by Ser209, Glu341, and His449); Limtongozyma cylindracea [Pletnev 2003]

Natural substrates and products:
- enzyme is involved in fatty acid catabolism; Bos taurus [Smith 2001]
- neutral lipid metabolism in macrophages contributes to organ inflammation and pathogenesis; Homo sapiens [Yan 2006]
- acylglycerols + H2O -> ? + fatty acids; Oryctolagus cuniculus [Imanaka 1984]
- cholesteryl esters + H2O -> cholesterol + fatty acid; Oryctolagus cuniculus, Bos taurus, Limtongozyma cylindracea, Rattus sp., Homo sapiens, Sus scrofa, Saccharomyces cerevisiae, Fusarium oxysporum [Imanaka 1984, Tanaka 1999, Jamry 1995, Shand 1995, Ghosh 1991, Sando 1985, Labow 1983, Durham 1984, Leaver 1981, Gallo 1981, Taketani 1981, Momsen 1977, Okawa 1977, Hyun 1972, Teale 1972, van Berkel 1980]
- cholesteryl esters + H2O -> cholesterol + fatty acid (acid cholesterol esterase hydrolized only long-chain cholesteryl esters, activity is low for substrate concentration below the critical micelle concentration); Homo sapiens [Negre 1987]
- cholesteryl esters + H2O -> cholesterol + fatty acid (hydrolytic activity toward liposomal and microcrystallic substrates); Rattus sp. [Brown 1980]
- cholesteryl esters + H2O -> cholesterol + fatty acid (important rate-limiting step in steroidogenesis); Oryctolagus cuniculus, Bos taurus [Hajjar 1983, Thomas 1983, Cook 1983b, Cook 1981]
- cholesteryl esters + H2O -> cholesterol + fatty acid (important role in fat digestion in infants); Rattus sp., Homo sapiens [DiPersio 1992, Hui 1993]
- cholesteryl esters + H2O -> cholesterol + fatty acid (involvement in arteriosclerosis); Rattus sp., Bos taurus [Shand 1993, Tsujita 1993, Tanaka 1992]
- cholesteryl esters + H2O -> cholesterol + fatty acid (involvement in inhibition of spermatogenesis); Rattus sp. [Wee 1993, Durham 1984]
- cholesteryl esters + H2O -> cholesterol + fatty acid (mediating cholesterol absorption through the gastrointestinal tract, digestion and absorption of dietary fats); Rattus sp., Homo sapiens [DiPersio 1992, Winkler 1992]
- cholesteryl esters + H2O -> cholesterol + fatty acid (shows also lipoamidase activity); Homo sapiens, Rattus sp. [Hui 1993]
- cholesteryl esters + H2O -> cholesterol + fatty acid (supplies free cholesterol as a precursor for steroidogenesis in steroid-producing tissues); Bos taurus [Tsujita 1993, Cook 1983a]
- cholesteryl esters + H2O <=> cholesterol + fatty acid; Rattus sp. [Natarajan 1996]
- cholesteryl esters + H2O <=> cholesterol + fatty acid (absoprtion of free cholesterol); Sus scrofa [Rudd 1987]
- cholesteryl esters + H2O <=> cholesterol + fatty acid (fatty acid binding site more hydrophobic than steroid binding site); Sus scrofa, Rattus sp. [Feaster 1996]
- cholesteryl esters + H2O <=> cholesterol + fatty acid (important role in fat digestion in infants); Homo sapiens, Sus scrofa, Rattus sp. [Tanaka 1999, Feaster 1997]
- cholesteryl esters + H2O <=> cholesterol + fatty acid (involvement in arteriosclerosis); Mus musculus, Rattus sp., Homo sapiens [Tomita 1996, Shand 1992, Slotte 1986]
- cholesteryl esters + H2O <=> cholesterol + fatty acid (long-chain fatty acid cholesterol esters more easily synthesized, synthetic activity highest in chloroform, activity enhanced in degree of unsaturation of fatty acids); Pseudomonas sp. [Mori 1992]
- cholesteryl esters + H2O => cholesterol + fatty acid; Rattus sp. [Tuhackovaá 1980]
- cholesteryl oleate + H2O -> cholesterol + oleate; Mesocricetus auratus [Heidrich 2004]
- fat-soluble vitamin esters + H2O -> vitamin + ?; Homo sapiens, Oryctolagus cuniculus, Sus scrofa [Tanaka 1999, Jamry 1995, Rudd 1987]

References:
[Imanaka 1984] Imanaka, T.; Amanuma-Muto, K.; Ohkuma, S.; Takano, T. Characterization of lysosomal acid lipase purified from rabbit liver (1984), J. Biochem., 96, 1089-1101.
[Tanaka 1999] Tanaka, H.; Mierau, I.; Ito, F. Purification and characterization of bovine pancreatic bile salt-activated lipase (1999), J. Biochem., 125, 883-890.
[Feaster 1996] Feaster, S.R.; Lee, K.; Baker, N.; Hui, D.Y.; Quinn, D.M. Molecular recognition by cholesterol esterase of active site ligands: structure-reactivity effects for inhibition by aryl carbamates and subsequent carbamylenzyme turnover (1996), Biochemistry, 35, 16723-16734.
[Natarajan 1996] Natarajan, R.; Ghosh, S.; McLean Grogan, W. Catalytic properties of the purified rat hepatic cytosolic cholesteryl ester hydrolase (1996), Biochem. Biophys. Res. Commun., 225, 413-419.
[Jamry 1995] Jamry, W.; Sasser, T.; Vijaya Kumar, B. Purification and identification of two distinct isoforms of rabbit pancreatic cholesterol esterase (1995), Int. J. Biochem. Cell Biol., 27, 415-423.
[Shand 1995] Shand, J.H.; West, D.W. Inhibition of neutral cholesteryl ester hydrolase by the glycolytic enzyme enolase. Is this a secondary function of enolase? (1995), Lipids, 30, 763-770.
[Shand 1993] Shand, J.H.; Crilly, P.J.; West, D.W. Inhibition of neutral cholesteryl ester hydrolase by a naturally occuring cytosolic protein in macrophages (1993), FEBS Lett., 321, 132-134.
[Wee 1993] Wee, S.; McLean Grogan, W. Testicular temperature-labile cholesteryl ester hydrolase (1993), J. Biol. Chem., 268, 8158-8163.
[Tsujita 1993] Tsujita,T.; Okuda, H. Hydrolysis of cholesteryl oleate liquid crystals by hormon-sensitive lipase (1993), J. Biochem., 113, 264-269.
[Tanaka 1992] Tanaka, M.; Lio, T.; Tabata, T. Properties of an albumin inhibiting lysosomal acid cholesteryl ester hydrolase in rat liver (1992), Chem. Pharm. Bull., 40, 971-975.
[Ghosh 1991] Ghosh, D.; Erman, M.; Duax, W.L. Crystallization and preliminary diffraction analysis of cholesterol esterase from Candida cylindracea (1991), J. Steroid Biochem. Mol. Biol., 38, 663-665.
[Tomita 1996] Tomita, T.; Sawamura, F.; Uetsuka, R.; Chiba, T.; Miura, S.; Ikeda, M.; Tomita, I. Inhibition of cholesterylester accumulation by 17beta-estradiol in macrophages through activation of neutral cholesterol esterase (1996), Biochim. Biophys. Acta, 1300, 210-218.
[Shand 1992] Shand, J.H.; West, D.W. The inhibition of neutral cholesteryl ester hydrolase by a cytosolic protein factor in female rat liver: The influence of varying hormonal and nutritional conditions on the inhibitory activity (1992), Lipids, 27, 413-417.
[DiPersio 1992] DiPersio, L.P.; Kissel, J.A.; Hui, D.Y. Purification of pancreatic cholesterol esterase expressed in recombinant baculovirus-infected Sf9 cells (1992), Protein Expr. Purif., 3, 114-120.
[Winkler 1992] Winkler, K.E.; Harrison, E.H.; Marsh, J.B.; Glick, J.M. Characterization of a bile salt-dependent cholesteryl ester hydrolase activity secreted from HepG2 cells (1992), Biochim. Biophys. Acta, 1126, 151-158.
[Mori 1992] Mori, S.; Nakata,Y.; Endo, H. Enzymatic properties of polyethylene glycol-modified cholesterol esterase in organic solvents (1992), Biotechnol. Appl. Biochem., 16, 101-105.
[Harrison 1990] Harrison, E.H.; Bernard, D.W.; Scholm, P.; Quinn, D.M.; Rothblat, G.H.; Glick, J.M. Inhibitors of neutral cholesteryl ester hydrolase (1990), J. Lipid Res., 31, 2187-2193.
[Negre 1987] Negre, A.; Salvayre, R.; Rogalle, P.; Dang, Q.Q.; Douste-Blazy, L. Acyl-chain specificity and properties of cholesterol esterases from normal and Wolman lymphoid cell lines (1987), Biochim. Biophys. Acta, 918, 76-82.
[Tuhackovaá 1980] Tuhackovaá, Z.; Kriz, O.; Hradec, J. Purification and some properties of a cholesterol esterase from rat liver (1980), Biochim. Biophys. Acta, 617, 439-445.
[Brown 1980] Brown, W.J.; Sgoutas, D.S. Purification of rat liver lysosomal cholesteryl ester hydrolase (1980), Biochim. Biophys. Acta, 617, 305-317.
[Slotte 1986] Slotte, J.P.; Ekman, S. Synthesis and hydrolysis of cholesteryl esters by isolated rat-liver lysosomes and cell-free extracts of human lung fibroblasts (1986), Biochim. Biophys. Acta, 879, 221-228.
[Sando 1985] Sando, G.N.; Rosenbaum, L.M. Human lysosomal acid lipase/cholesteryl ester hydrolase. Purification and properties of the form secreted by fibroblasts in microcarrier culture (1985), J. Biol. Chem., 260, 15186-15193.
[Feaster 1997] Feaster, S.R.; Quinn, D.M. Mechanism-based inhibitors of mammalian cholesterol esterase (1997), Methods Enzymol., 286, 231-252.
[Stout 1985] Stout, J.S.; Sutton, L.D.; Quinn, D.M. Acylenzyme mechanism and solvent isotope effects for cholesterol esterase-catalyzed hydrolysis of p-nitrophenyl butyrate (1985), Biochim. Biophys. Acta, 837, 6-12.
[Labow 1983] Labow, R.S.; Adams, K.A.H.; Lynn, K.R. Porcine cholesterol esterase, a multiform enzyme (1983), Biochim. Biophys. Acta, 749, 32-41.
[Durham 1984] Durham, L.A.; McLean Grogan, W. Characterization of multiple forms of cholesteryl ester hydrolase in the rat testis (1984), J. Biol. Chem., 259, 7433-7438.
[Cook 1983a] Cook, K.G.; Colbran, R.J.; Snee, J.; Yeaman, S.J. Cytosolic cholesterol ester hydrolase from bovine corpus luteum. Its purification, identification, and relationship to hormone-sensitive lipase (1983), Biochim. Biophys. Acta, 752, 46-53.
[Hajjar 1983] Hajjar, D.P.; Minick, C.R.; Fowler, S. Arterial neutral cholesteryl esterase. A hormone-sensitive enzyme distinct from lysosomal cholesteryl esterase (1983), J. Biol. Chem., 258, 192-198.
[Thomas 1983] Thomas, D.G.; Yeaman, S.J. Partial purification and characterization of bovine testicular cholesteryl ester hydrolase (1983), Biochem. Soc. Trans., 11, 704.
[Cook 1983b] Cook, K.G.; Colbran, R.J.; Yeaman, S.J. The identity of the cholesteryl ester hydrolase of bovine corpus luteum (1983), Biochem. Soc. Trans., 11, 703.
[Rudd 1987] Rudd, E.A.; Mizuno, N.K.; Brockman, H.L. Isolation of two forms of carboxylester lipase (cholesterol esterase) from porcine pancreas (1987), Biochim. Biophys. Acta, 918, 106-114.
[Leaver 1981] Leaver, H.A.; Boyd, G.S. Evidence for two particulate cholesterol ester hydrolase enzymes in rat corpus luteum (1981), J. Steroid Biochem., 14, 1379-1380.
[Cook 1981] Cook, K.G.; Lee, F.T.; Yeaman, S.J. Hormone-sensitive cholesterol ester hydrolase of bovine adrenal cortex: identification of the enzyme protein (1981), FEBS Lett., 132, 10-14.
[Gallo 1981] Gallo, L.L. Sterol ester hydrolase from rat pancreas (1981), Methods Enzymol., 71, 664-674.
[Taketani 1981] Taketani, S.; Nishino, T.; Katsuki, H. Purification and properties of sterol-ester hydrolase from Saccharomyces cerevisiae (1981), J. Biochem., 89, 1667-1673.
[Momsen 1977] Momsen, W.E.; Brockman, H.L. Purification and characterization of cholesterol esterase from porcine pancreas (1977), Biochim. Biophys. Acta, 486, 103-113.
[Okawa 1977] Okawa, Y.; Yamaguchi, T. Studies on sterol-ester hydrolase from Fusarium oxysporum. I. Partial purification and properties (1977), J. Biochem., 81, 1209-1215.
[Hyun 1972] Hyun, J.; Treadwell, C.R.; Vahouny, G.V. Pancreatic juice cholesterol esterase. Studies on molecular weight and bile salt-induced polymerization (1972), Arch. Biochem. Biophys., 152, 233-242.
[Teale 1972] Teale, J.D.; Davies, T.; Hall, D.A. High and low molecular weight forms of pancreatic cholesterol esterase (1972), Biochem. Biophys. Res. Commun., 47, 234-243.
[van Berkel 1980] van Berkel, T.J.C.; Vaandrager H.; Kruijt, J.K.; Koster, J.F. Characteristics of acid lipase and acid cholesteryl esterase activity in parenchymal and non-parenchymal rat liver cells (1980), Biochim. Biophys. Acta, 617, 446-457.
[Hui 1993] Hui, D.Y.; Hayakawa, K.; Oizum, J. Lipoamidase activity in normal and mutagenized pancreatic cholesterol esterase (bile salt-stimulated lipase) (1993), Biochem. J., 291, 65-69.
[Pletnev 2003] Pletnev, V.; Addlagatta, A.; Wawrzak, Z.; Duax, W. Three-dimensional structure of homodimeric cholesterol esterase-ligand complex at 1.4 A resolution (2003), Acta Crystallogr. Sect. D, 59, 50-56.
[Smith 2001] Smith, R.E.; Burmaster, S.; Glaros, A.G.; Eick, J.D.; Walde, P.; Kostoryz, E.L.; Yourtee, D.M. Aromatic dental monomers affect the activity of cholesterol esterase (2001), Biochim. Biophys. Acta, 1550, 100-106.
[Stoddard Hatch 2002] Stoddard Hatch, M.; Brown, W.M.; Deck, J.A.; Hunsaker, L.A.; Deck, L.M.; Vander Jagt, D.L. Inhibition of yeast lipase (CRL1) and cholesterol esterase (CRL3) by 6-chloro-2-pyrones: comparison with porcine cholesterol esterase (2002), Biochim. Biophys. Acta, 1596, 381-391.
[Calero-Rueda 2002] Calero-Rueda, O.; Plou, F.J.; Ballesteros, A.; Martinez, A.T.; Martinez, M.J. Production, isolation and characterization of a sterol esterase from Ophiostoma piceae (2002), Biochim. Biophys. Acta, 1599, 28-35.
[Lin 2000] Lin, G.; Liao, W.C.; Chiou, S.Y. Quantitative structure-activity relationships for the pre-steady-state inhibition of cholesterol esterase by 4-nitrophenyl-N-substituted carbamates (2000), Bioorg. Med. Chem., 8, 2601-2607.
[Sugihara 2002] Sugihara, A.; Shimada, Y.; Nomura, A.; Terai, T.; Imayasu, M.; Nagai, Y.; Nagao, T.; Watanabe, Y.; Tominaga, Y. Purification and characterization of a novel cholesterol esterase from Pseudomonas aeruginosa, with its application to cleaning lipid-stained contact lenses (2002), Biosci. Biotechnol. Biochem., 66, 2347-2355.
[Malik 2002] Malik, V.; Pundir, C.S. Determination of total cholesterol in serum by cholesterol esterase and cholesterol oxidase immobilized and co-immobilized on to arylamine glass (2002), Biotechnol. Appl. Biochem., 35, 191-197.
[Heidrich 2004] Heidrich, J.E.; Contos, L.M.; Hunsaker, L.A.; Deck, L.M.; Vander Jagt, D.L. Inhibition of pancreatic cholesterol esterase reduces cholesterol absorption in the hamster (2004), BMC Pharmacol., 4, 5.
[Kraemer 2002] Kraemer, F.B.; Shen, W.J.; Natu, V.; Patel, S.; Osuga, J.; Ishibashi, S.; Azhar, S. Adrenal neutral cholesteryl ester hydrolase: identification, subcellular distribution, and sex differences (2002), Endocrinology, 143, 801-806.
[Fresnedo 2001] Fresnedo, O.; De Heredia, M.L.; Martinez, M.J.; Cristobal, S.; Rejas, M.T.; Cuezva, J.M.; Ochoa, B. Immunolocalization of a novel cholesteryl ester hydrolase in the endoplasmic reticulum of murine and human hepatocytes (2001), Hepatology, 33, 662-667.
[Pietsch 2002] Pietsch, M.; Gutschow, M. Alternate substrate inhibition of cholesterol esterase by thieno[2,3-d][1,3]oxazin-4-ones (2002), J. Biol. Chem., 277, 24006-24013.
[Walters 2001] Walters, M.P.; Conway, S.P. Cholesterol esterase activities in commercial pancreatic enzyme preparations and implications for use in pancreatic insufficient cystic fibrosis (2001), J. Clin. Pharm. Ther., 26, 425-431.
[Milad-Kodsi 2005] Milad-Kodsi, E.; Langston, T.B.; Gergis, M.R.; Grogan, W.M. Acidic residues emulate a phosphorylation switch to enhance the activity of rat hepatic neutral cytosolic cholesterol esterase (2005), Biochim. Biophys. Acta, 1734, 62-73.
[Sbarra 2005] Sbarra, V.; Ristorcelli, E.; Petit-Thevenin, J.L.; Teissedre, P.L.; Lombardo, D.; Verine, A. In vitro polyphenol effects on activity, expression and secretion of pancreatic bile salt-dependent lipase (2005), Biochim. Biophys. Acta, 1736, 67-76.
[Chiou 2005] Chiou, S.Y.; Lai, C.Y.; Lin, L.Y.; Lin, G. Probing stereoselective inhibition of the acyl binding site of cholesterol esterase with four diastereomers of 2'-N-alpha-methylbenzylcarbamyl-1, 1'-bi-2-naphthol (2005), BMC Biochem., 6, 17.
[Takeda 2006] Takeda, Y.; Aono, R.; Doukyu, N. Purification, characterization, and molecular cloning of organic-solvent-tolerant cholesterol esterase from cyclohexane-tolerant Burkholderia cepacia strain ST-200 (2006), Extremophiles, 10, 269-177.
[Aubert-Jousset 2004] Aubert-Jousset, E.; Sbarra, V.; Lombardo, D. Site-directed mutagenesis of the distal basic cluster of pancreatic bile salt-dependent lipase (2004), J. Biol. Chem., 279, 39697-39704.
[Mullner 2005] Mullner, H.; Deutsch, G.; Leitner, E.; Ingolic, E.; Daum, G. YEH2/YLR020c encodes a novel steryl ester hydrolase of the yeast Saccharomyces cerevisiae (2005), J. Biol. Chem., 280, 13321-13328.
[Xiang 2006] Xiang, H.; Takaya, N.; Hoshino, T. Novel cholesterol esterase secreted by Streptomyces persists during aqueous long-term storage (2006), J. Biosci. Bioeng., 101, 19-25.
[Kontkanen 2004] Kontkanen, H.; Tenkanen, M.; Fagerstrom, R.; Reinikainen, T. Characterisation of steryl esterase activities in commercial lipase preparations (2004), J. Biotechnol., 108, 51-59.
[Zhao 2005] Zhao, B.; Fisher, B.J.; St Clair, R.W.; Rudel, L.L.; Ghosh, S. Redistribution of macrophage cholesteryl ester hydrolase from cytoplasm to lipid droplets upon lipid loading (2005), J. Lipid Res., 46, 2114-2121.
[Zschornig 2005] Zschornig, O.; Pietsch, M.; Suss, R.; Schiller, J.; Gutschow, M. Cholesterol esterase action on human high density lipoproteins and inhibition studies: detection by MALDI-TOF MS (2005), J. Lipid Res., 46, 803-811.
[Pietsch 2005] Pietsch, M.; Gutschow, M. Synthesis of tricyclic 1,3-oxazin-4-ones and kinetic analysis of cholesterol esterase and acetylcholinesterase inhibition (2005), J. Med. Chem., 48, 8270-8288.
[Langston 2005] Langston, T.B.; Hylemon, P.B.; Grogan, W.M. Over-expression of hepatic neutral cytosolic cholesteryl ester hydrolase in mice increases free cholesterol and reduces expression of HMG-CoAR, CYP27, and CYP7A1 (2005), Lipids, 40, 31-38.
[Koeffel 2005] Koeffel, R.; Tiwari, R.; Falquet, L.; Schneiter, R. The Saccharomyces cerevisiae YLL012/YEH1, YLR020/YEH2, and TGL1 genes encode a novel family of membrane-anchored lipases that are required for steryl ester hydrolysis (2005), Mol. Cell. Biol., 25, 1655-1668.
[Yan 2006] Yan, C.; Lian, X.; Li, Y.; Dai, Y.; White, A.; Qin, Y.; Li, H.; Hume, D.A.; Du, H. Macrophage-specific expression of human lysosomal acid lipase corrects inflammation and pathogenic phenotypes in lal-/- mice (2006), Am. J. Pathol., 169, 916-926.
[Zhao 2007a] Zhao, B.; Song, J.; St Clair, R.W.; Ghosh, S. Stable overexpression of human macrophage cholesteryl ester hydrolase results in enhanced free cholesterol efflux from human THP1 macrophages (2007), Am. J. Physiol. Cell Physiol., 292, C405-C412.
[Singh 2006] Singh, S.; Solanki, P.R.; Pandey, M.K.; Malhotra, B.D. Covalent immobilization of cholesterol esterase and cholesterol oxidase on polyaniline films for application to cholesterol biosensor (2006), Anal. Chim. Acta, 568, 126-132.
[Singh 2007] Singh, S.; Singhal, R.; Malhotra, B.D. Immobilization of cholesterol esterase and cholesterol oxidase onto sol-gel films for application to cholesterol biosensor (2007), Anal. Chim. Acta, 582, 335-343.
[Xiang 2007] Xiang, H.; Masuo, S.; Hoshino, T.; Takaya, N. Novel family of cholesterol esterases produced by actinomycetes bacteria (2007), Biochim. Biophys. Acta, 1774, 112-120.
[Chiou 2006] Chiou, S.Y.; Lai, G.W.; Lin, L.Y.; Lin, G. Kinetics and mechanisms of cholesterol esterase inhibition by cardiovascular drugs in vitro (2006), Indian J. Biochem. Biophys., 43, 52-55.
[Code 2007] Code, J.E.; Perko, K.E.; Yourtee, D.M.; Holder, A.J.; Kostoryz, E. A semi-empirical computational model for the inhibition of porcine cholesterol esterase (2007), J. Biomat. Sci. Polym. Ed., 18, 1457-1474.
[Zhao 2007b] Zhao, B.; Song, J.; Chow, W.N.; St Clair, R.W.; Rudel, L.L.; Ghosh, S. Macrophage-specific transgenic expression of cholesteryl ester hydrolase significantly reduces atherosclerosis and lesion necrosis in Ldlr mice (2007), J. Clin. Invest., 117, 2983-2992.
[Qu 2009] Qu, P.; Du, H.; Wilkes, D.S.; Yan, C. Critical roles of lysosomal acid lipase in T cell development and function (2009), Am. J. Pathol., 174, 944-956.
[Bogevik 2008] Bogevik, A.S.; Tocher, D.R.; Waagboe, R.; Olsen, R.E. Triacylglycerol-, wax ester- and sterol ester-hydrolases in midgut of Atlantic salmon (Salmo salar) (2008), Aquac. Nutr., 14, 93-98.
[Heynekamp 2008] Heynekamp, J.J.; Hunsaker, L.A.; Vander Jagt, T.A.; Royer, R.E.; Deck, L.M.; Vander Jagt, D.L. Isocoumarin-based inhibitors of pancreatic cholesterol esterase (2008), Bioorg. Med. Chem., 16, 5285-5294.
[Okazaki 2008] Okazaki, H.; Igarashi, M.; Nishi, M.; Sekiya, M.; Tajima, M.; Takase, S.; Takanashi, M.; Ohta, K.; Tamura, Y.; Okazaki, S.; Yahagi, N.; Ohashi, K.; Amemiya-Kudo, M.; Nakagawa, Y.; Nagai, R.; Kadowaki, T.; Osuga, J.; Ishibashi, S. Identification of neutral cholesterol ester hydrolase, a key enzyme removing cholesterol from macrophages (2008), J. Biol. Chem., 283, 33357-33364.
[Maeda 2008] Maeda, A.; Mizuno, T.; Bunya, M.; Sugihara, S.; Nakayama, D.; Tsunasawa, S.; Hirota, Y.; Sugihara, A. Characterization of novel cholesterol esterase from Trichoderma sp. AS59 with high ability to synthesize steryl esters (2008), J. Biosci. Bioeng., 105, 341-349.
[Du 2008] Du, H.; Cameron, T.L.; Garger, S.J.; Pogue, G.P.; Hamm, L.A.; White, E.; Hanley, K.M.; Grabowski, G.A. Wolman disease/cholesteryl ester storage disease: efficacy of plant-produced human lysosomal acid lipase in mice (2008), J. Lipid Res., 49, 1646-1657.
[Zhao 2008] Zhao, B.; Song, J.; Ghosh, S. Hepatic overexpression of cholesteryl ester hydrolase enhances cholesterol elimination and in vivo reverse cholesterol transport (2008), J. Lipid Res., 49, 2212-2217.
[Chiou 2008] Chiou, S.Y.; Lin, M.C.; Hwang, M.T.; Chang, H.G.; Lin, G. Benzene-di-N-substituted carbamates as conformationally constrained substrate analogs of cholesterol esterase (2008), Protein J., 27, 276-282.
[Calero-Rueda 2009] Calero-Rueda, O.; Barba, V.; Rodriguez, E.; Plou, F.; Martinez, A.T.; Martinez, M.J. Study of a sterol esterase secreted by Ophiostoma piceae: sequence, model and biochemical properties (2009), Biochim. Biophys. Acta, 1794, 1099-1106.
[Li 2010] Li, B.; Zhou, B.; Lu, H.; Ma, L.; Peng, A.Y. Phosphaisocoumarins as a new class of potent inhibitors for pancreatic cholesterol esterase (2010), Eur. J. Med. Chem., 45, 1955-1963.
[Ohta 2011] Ohta, K.; Sekiya, M.; Uozaki, H.; Igarashi, M.; Takase, S.; Kumagai, M.; Takanashi, M.; Takeuchi, Y.; Izumida, Y.; Kubota, M.; Nishi, M.; Okazaki, H.; Iizuka, Y.; Yahagi, N.; Yagyu, H.; Fukayama, M.; Kadowaki, T.; Ohashi, K.; Ishibashi, S.; Osuga, J. Abrogation of neutral cholesterol ester hydrolytic activity causes adrenal enlargement (2011), Biochem. Biophys. Res. Commun., 404, 254-260.
[Saito 2010] Saito, T.; Hong, P.; Tanabe, R.; Nagai, K.; Kato, K. Enzymatic hydrolysis of structurally diverse phthalic acid esters by porcine and bovine pancreatic cholesterol esterases (2010), Chemosphere, 81, 1544-1548.
[Igarashi 2010a] Igarashi, M.; Osuga, J.; Uozaki, H.; Sekiya, M.; Nagashima, S.; Takahashi, M.; Takase, S.; Takanashi, M.; Li, Y.; Ohta, K.; Kumagai, M.; Nishi, M.; Hosokawa, M.; Fledelius, C.; Jacobsen, P.; Yagyu, H.; Fukayama, M.; Nagai, R.; Kadowaki, T.; Ohashi, K.; Ishibashi, S. The critical role of neutral cholesterol ester hydrolase 1 in cholesterol removal from human macrophages (2010), Circ. Res., 107, 1387-1395.
[Morinaga 2011] Morinaga, N.; Maeda, A.; Mizuno, T.; Bunya, M.; Sugihara, S.; Sugihara, A. Synthesis of fatty acid sterol esters using cholesterol esterase from Trichoderma sp. AS59 (2011), Enzyme Microb. Technol., 48, 498-504.
[Sekiya 2011] Sekiya, M.; Osuga, J.; Igarashi, M.; Okazaki, H.; Ishibashi, S. The role of neutral cholesterol ester hydrolysis in macrophage foam cells (2011), J. Artheroscler. Thromb., 18, 359-364.
[Du 2010] Du, L.; Huo, Y.; Ge, F.; Yu, J.; Li, W.; Cheng, G.; Yong, B.; Zeng, L.; Huang, M. Purification and characterization of novel extracellular cholesterol esterase from Acinetobacter sp. (2010), J. Basic Microbiol., 50 Suppl 1, S30-S36.
[John 2011] John, S.; Thangapandian, S.; Sakkiah, S.; Lee, K.W. Discovery of potential pancreatic cholesterol esterase inhibitors using pharmacophore modelling, virtual screening, and optimization studies (2011), J. Enzyme Inhib. Med. Chem., 26, 535-545.
[Igarashi 2010b] Igarashi, M.; Osuga, J.; Isshiki, M.; Sekiya, M.; Okazaki, H.; Takase, S.; Takanashi, M.; Ohta, K.; Kumagai, M.; Nishi, M.; Fujita, T.; Nagai, R.; Kadowaki, T.; Ishibashi, S. Targeting of neutral cholesterol ester hydrolase to the endoplasmic reticulum via its N-terminal sequence (2010), J. Lipid Res., 51, 274-285.
[Brown 2010] Brown, A.; Hang, J.; Dussault, P.; Carr, T. Plant sterol and stanol substrate specificity of pancreatic cholesterol esterase (2010), J. Nutr. Biochem., 21, 736-740.
[Lin 2011] Lin, M.C.; Yeh, S.J.; Chen, I.R.; Lin, G. Stereoselective inhibition of cholesterol esterase by enantiomers of exo- and endo-2-norbornyl-N-n-butylcarbamates (2011), Protein J., 30, 220-227.
[Muscia 2014] Muscia, G.C.; Hautmann, S.; Buldain, G.Y.; Asis, S.E.; Guetschow, M. Synthesis and evaluation of 2-(1H-indol-3-yl)-4-phenylquinolines as inhibitors of cholesterol esterase (2014), Bioorg. Med. Chem. Lett., 24, 1545-1549.
[Wei 2014] Wei, Y.; Peng, A.Y.; Wang, B.; Ma, L.; Peng, G.; Du, Y.; Tang, J. Synthesis and biological evaluation of phosphorylated flavonoids as potent and selective inhibitors of cholesterol esterase (2014), Eur. J. Med. Chem., 74, 751-758.
[Sakai 2014] Sakai, K.; Igarashi, M.; Yamamuro, D.; Ohshiro, T.; Nagashima, S.; Takahashi, M.; Enkhtuvshin, B.; Sekiya, M.; Okazak, H.; Osuga, J.I.; Ishibashi, S. Critical role of neutral cholesteryl ester hydrolase 1 in cholesteryl ester hydrolysis in murine macrophages (2014), J. Lipid Res., 55, 2033-2040.
[John 2014] John, S.; Thangapandian, S.; Lazar, P.; Son, M.; Park, C.; Lee, K.W. New insights in the activation of human cholesterol esterase to design potent anti-cholesterol drugs (2014), Mol. Divers., 18, 119-131.
[Aggarwal 2016] Aggarwal, V.; Malik, J.; Prashant, A.; Jaiwal, P.K.; Pundir, C.S. Amperometric determination of serum total cholesterol with nanoparticles of cholesterol esterase and cholesterol oxidase (2016), Anal. Biochem., 500, 6-11 .
[Singh 2017] Singh, H.; Singh, J.V.; Gupta, M.K.; Singh, P.; Sharma, S.; Nepali, K.; Bedi, P.M.S. Benzoflavones as cholesterol esterase inhibitors Synthesis, biological evaluation and docking studies (2017), Bioorg. Med. Chem. Lett., 27, 850-854 .
[Dato 2018] Dato, F.M.; Sheikh, M.; Uhl, R.Z.; Schueller, A.W.; Steinkrueger, M.; Koch, P.; Neudoerfl, J.M.; Guetschow, M.; Goldfuss, B.; Pietsch, M. omega-Phthalimidoalkyl aryl ureas as potent and selective inhibitors of cholesterol esterase (2018), ChemMedChem, 13, 1833-1847 .
[Su 2016] Su, J.; Wang, H.; Ma, C.; Liu, C.; Gao, C.; Nie, R.; Tanver Rahman, M.R. Hypocholesterolaemic mechanism of bitter melon aqueous extracts via inhibition of pancreatic cholesterol esterase and reduction of cholesterol micellar solubility (2016), Int. J. Food Sci. Nutr., 67, 20-28 .
[Singh 2018] Singh, J.V.; Kaur, A.; Bhagat, K.; Gupta, M.K.; Singh, M.; Singh, H.; Bedi, P.M.S. 5,6-Benzoflavones as cholesterol esterase inhibitors synthesis, biological evaluation and docking studies (2018), MedChemComm, 9, 490-502 .